Acetyl-CoA biosynthesis in Rickettsia felis (strain ATCC VR-1525 / URRWXCal2) (Rickettsia azadi)

Class: Metabolic intermediate biosynthesis

Sub-pathway: acetyl-CoA from acetate
Step 1 of 2: Acetate kinase, gene ackA (RF_0097), UniProt Q4UNB0, EC 2.7.2.1
  acetate + ATP = acetyl phosphate + ADP [RHEA:11352]
  Cofactors: Mg(2+), Mn(2+)
  Location: Cytoplasm
  Function: Catalyzes the formation of acetyl phosphate from acetate and ATP. Can also catalyze the reverse reaction.
  Evidence for the pathway: by sequence model
Step 2 of 2: Phosphate acetyltransferase, gene pta (RF_0096), UniProt Q4UNB1, EC 2.3.1.8
  acetyl-CoA + phosphate = acetyl phosphate + CoA [RHEA:19521]
  Location: Cytoplasm
